GEMM_RNA_motif regulon
Shewanella oneidensis MR-1, RegPrecise 3

Biological process: Second messenger response
Effector: Cyclic diguanylate
Regulator family: RF01051
Regulog: GEMM_RNA_motif - Shewanellaceae
Regulator type: RNA regulatory element
Size: 1 genes in 1 operons
Method: comparative genomics reconstruction; positions are relative to the first gene's start codon

Regulated operons:
- cbp. Element: ACCGTATTGGGCAAA... at -221 (score 74.9). Genes: cbp (SO_1072): Chitin and N-acetylglucosamine-binding protein.
